A KEGG ortholog group

[Diseases]
  46,XX testicular disorder of sex development (H00598)
  Congenital heart defects, multiple type (H02199)

[Functional classification]
  KEGG Orthology (KO) > Brite Hierarchies > Protein families: genetic information processing > Transcription factors
  KEGG Orthology (KO) > Brite Hierarchies > Protein families: signaling and cellular processes > Nuclear receptors
  Transcription factors > Eukaryotic type > Zinc finger > Cys4 hepatocyte nuclear factor 4-like
  Nuclear receptors > 2. Hepatocyte nuclear factor 4 like > 2F. COUP-TF like receptor

The ortholog described above: COUP transcription factor 2
KEGG ortholog K08548
Symbol: NR2F2, TFCOUP2

[Genes in model organisms]
  Homo sapiens (human): NR2F2
  Mus musculus (house mouse): Nr2f2
  Rattus norvegicus (rat): Nr2f2
  Danio rerio (zebrafish): nr2f2

[Cross-references]
  GO: 0003706

[References]
  Ladias JA and Karathanasis SK. Regulation of the apolipoprotein AI gene by ARP-1, a novel member of the steroid receptor superfamily. Science 251:561-5 (1991) PMID:1899293
